methylglutaconyl hydroxy ornithine (cpd35230) in ModelSEED biochemistry

formula C11H17N2O6, charge -1, mass 273.265; SMILES C/C(=C\C(=O)N(O)CCCC([NH3+])C(=O)[O-])CC(=O)[O-]; InChIKey WKYDRCQCQXZNIH-FNORWQNLSA-M

MetaCyc CPD-17186

Formed in:
- 3-Methylglutaconyl-CoA + N5-hydroxy-L-ornithine <=> CoA + methylglutaconyl hydroxy ornithine (rxn47788)
Consumed in:
- 3 ATP + Glycine + 2 L-Serine + Fe+3 + 3 methylglutaconyl hydroxy ornithine <=> 3 H2O + 3 PPi + 3 AMP + 4 H+ + ferrichrome A (rxn45492)